iML1515: Glyoxylate Metabolism
Organism: Escherichia coli str. K-12 substr. MG1655
5 reactions and 4 genes.

- ATP + (R)-Glycerate -> 3-Phospho-D-glycerate + ADP + H+ in the cytosol. Glycerate kinase (EC 2.7.1.31), encoded by glxK [b0514].
- Dehydroglycine + H2O + H+ -> Glyoxylate + Ammonium in the cytosol. Dehydroglycine Hydratase, spontaneous (no gene).
- 2 Glyoxylate + H+ -> 2-Hydroxy-3-oxopropanoate + CO2 in the cytosol. Glyoxalate carboligase (EC 4.1.1.47), encoded by gcl [b0507].
- Glyoxylate + H+ + NADH -> Glycolate + NAD+ in the cytosol. Glycolate dehydrogenase (NAD) (EC 1.1.1.79, 1.1.1.26, 1.1.1.29), encoded by ghrB [b3553] or ghrA [b1033].
- Glyoxylate + H+ + NADPH -> Glycolate + NADP+ in the cytosol. Glycolate dehydrogenase (NADP) (EC 1.1.1.79), encoded by ghrA [b1033] or ghrB [b3553].